# Slit3
Organism: Mus musculus
Protein name: Slit homolog 3 protein

Receptors in cell-cell communication lists:
Robo2 (Roundabout homolog 2): listed by Baccin 2020, Cain 2020, CellTalkDB, ConnectomeDB2025, LIANA mouse consensus, Skelly 2018; secreted ligand; curators' verdict: correct; PMID 30389141, 29504949, 11754167
Robo1 (Roundabout homolog 1): listed by CellTalkDB, ConnectomeDB2025, LIANA mouse consensus; PMID 10102268, 19741192, 29504949
Plxna1 (Plexin-A1): listed by CellTalkDB, ConnectomeDB2025; PMID 25485759, 39386533
Robo3 (Roundabout homolog 3): listed by CellTalkDB, ConnectomeDB2025; PMID 10102268, 29504949
Robo4 (Roundabout homolog 4): listed by ConnectomeDB2025, LIANA mouse consensus; PMID 19741192
A0A2I3BR72: listed by OmniPath ligrecextra; stimulation; PMID 11754167, 31180321, 29504949